poe (purity of essence)
Drosophila melanogaster, UbiBrowser, known E3 ligase substrates

E3 family: Other

Substrates (1):
- Hat1 (Histone acetyltransferase 1): PMID 31365869
